Reaction: 1,2-Diacyl-sn-glycerol(18:1(9Z)/20:5(5Z,8Z,11Z,14Z,17Z)) (MNXM1091549) + Phosphatidylcholine(16:0/20:5(5Z,8Z,11Z,14Z,17Z)) (MNXM1093729) = 1-16:0-2-lysophosphatidylcholine (MNXM1091649) + Triacylglycerol (18:1(9Z)/20:5(5Z,8Z,11Z,14Z,17Z)/20:5(5Z,8Z,11Z,14Z,17Z)) (MNXM1094218)
Not balanced or not checked.
Compounds:
- 1,2-Diacyl-sn-glycerol(18:1(9Z)/20:5(5Z,8Z,11Z,14Z,17Z)) (MNXM1091549; biggM:12dgr1819Z205n3)
- Phosphatidylcholine(16:0/20:5(5Z,8Z,11Z,14Z,17Z)) (MNXM1093729; biggM:pc160205n3)
- 1-16:0-2-lysophosphatidylcholine (MNXM1091649; biggM:1agpc160)
- Triacylglycerol (18:1(9Z)/20:5(5Z,8Z,11Z,14Z,17Z)/20:5(5Z,8Z,11Z,14Z,17Z)) (MNXM1094218; biggM:tag1819Z205n3205n3)

The same reaction in each source database:
- BiGG: 1-16:0-2-lysophosphatidylcholine + Triacylglycerol (18:1(9Z)/20:5(5Z,8Z,11Z,14Z,17Z)/20:5(5Z,8Z,11Z,14Z,17Z)) = 1,2-Diacyl-sn-glycerol(18:1(9Z)/20:5(5Z,8Z,11Z,14Z,17Z)) + Phosphatidylcholine(16:0/20:5(5Z,8Z,11Z,14Z,17Z))

Names: Phospholipid: diacylglycerol acyltransferase (18:1(9Z)/20:5(5Z,8Z,11Z,14Z,17Z)/20:5(5Z,8Z,11Z,14Z,17Z))

Source identifiers: BiGG PLDAGAT_OLE_EPA_EPA_PC_2_c
MetaNetX MNXR161789
